XMP biosynthesis via salvage pathway in Clostridium botulinum (strain Hall / ATCC 3502 / NCTC 13319 / Type A)

Class: Purine metabolism

Sub-pathway: XMP from xanthine
Step 1 of 1: Xanthine phosphoribosyltransferase 1, gene xpt1 (CBO0317), UniProt A5HYL0, EC 2.4.2.22
  XMP + diphosphate = xanthine + 5-phospho-alpha-D-ribose 1-diphosphate [RHEA:10800]
  Location: Cytoplasm
  Function: Converts the preformed base xanthine, a product of nucleic acid breakdown, to xanthosine 5'-monophosphate (XMP), so it can be reused for RNA or DNA synthesis.
  Evidence for the pathway: by sequence model
Step 1 of 1: Xanthine phosphoribosyltransferase 2, gene xpt2 (CBO1139), UniProt A5I0Y0, EC 2.4.2.22
  XMP + diphosphate = xanthine + 5-phospho-alpha-D-ribose 1-diphosphate [RHEA:10800]
  Location: Cytoplasm
  Function: Converts the preformed base xanthine, a product of nucleic acid breakdown, to xanthosine 5'-monophosphate (XMP), so it can be reused for RNA or DNA synthesis.
  Evidence for the pathway: by sequence model
